Category: Primary hypogonadism
Organism: Homo sapiens
Source: DisGeNet, disease

Members (15):
CGB8, CYP17A1, CYP19A1, FSHB, GNRH1, GNRHR, LEP, LEPR, LHB, NR0B1, POLD1, PRL, SLC29A3, TAC3, TACR3